Pathway: peptidoglycan biosynthesis
Organism: Pseudoalteromonas atlantica (strain T6c / ATCC BAA-1087)

Class: Cell wall biogenesis

Member: D-alanine--D-alanine ligase, gene ddl (Patl_3517), UniProt Q15Q19, EC 6.3.2.4
  2 D-alanine + ATP = D-alanyl-D-alanine + ADP + phosphate + H(+) [RHEA:11224]
  Cofactors: Mg(2+), Mn(2+)
  Location: Cytoplasm
  Function: Cell wall formation.
  Evidence for the pathway: by sequence model
Member: Probable peptidoglycan glycosyltransferase FtsW, gene ftsW (Patl_3520), UniProt Q15Q16, EC 2.4.99.28
  [GlcNAc-(1->4)-Mur2Ac(oyl-L-Ala-gamma-D-Glu-L-Lys-D-Ala-D-Ala)](n)-di-trans,octa-cis-undecaprenyl diphosphate + beta-D-GlcNAc-(1->4)-Mur2Ac(oyl-L-Ala-gamma-D-Glu-L-Lys-D-Ala-D-Ala)-di-trans,octa-cis-undecaprenyl diphosphate = [GlcNAc-(1->4)-Mur2Ac(oyl-L-Ala-gamma-D-Glu-L-Lys-D-Ala-D-Ala)](n+1)-di-trans,octa-cis-undecaprenyl diphosphate + di-trans,octa-cis-undecaprenyl diphosphate + H(+) [RHEA:23708]
  Location: Cell inner membrane; Multi-pass membrane protein
  Evidence for the pathway: by sequence model
Member: Phospho-N-acetylmuramoyl-pentapeptide-transferase, gene mraY (Patl_3522), UniProt Q15Q14, EC 2.7.8.13
  UDP-N-acetyl-alpha-D-muramoyl-L-alanyl-gamma-D-glutamyl-meso-2,6-diaminopimeloyl-D-alanyl-D-alanine + di-trans,octa-cis-undecaprenyl phosphate = di-trans,octa-cis-undecaprenyl diphospho-N-acetyl-alpha-D-muramoyl-L-alanyl-D-glutamyl-meso-2,6-diaminopimeloyl-D-alanyl-D-alanine + UMP [RHEA:28386]
  Cofactors: Mg(2+)
  Location: Cell inner membrane; Multi-pass membrane protein
  Function: Catalyzes the initial step of the lipid cycle reactions in the biosynthesis of the cell wall peptidoglycan: transfers peptidoglycan precursor phospho-MurNAc-pentapeptide from UDP-MurNAc-pentapeptide onto the lipid carrier undecaprenyl phosphate, yielding undecaprenyl-pyrophosphoryl-MurNAc-pentapeptide, known as lipid I.
  Evidence for the pathway: by sequence model
Member: UDP-N-acetylglucosamine 1-carboxyvinyltransferase, gene murA (Patl_0555), UniProt Q15YF4, EC 2.5.1.7
  phosphoenolpyruvate + UDP-N-acetyl-alpha-D-glucosamine = UDP-N-acetyl-3-O-(1-carboxyvinyl)-alpha-D-glucosamine + phosphate [RHEA:18681]
  Location: Cytoplasm
  Function: Cell wall formation. Adds enolpyruvyl to UDP-N-acetylglucosamine.
  Evidence for the pathway: by sequence model
Member: UDP-N-acetylenolpyruvoylglucosamine reductase, gene murB (Patl_3999), UniProt Q15NN9, EC 1.3.1.98
  UDP-N-acetyl-alpha-D-muramate + NADP(+) = UDP-N-acetyl-3-O-(1-carboxyvinyl)-alpha-D-glucosamine + NADPH + H(+) [RHEA:12248]
  Cofactors: FAD
  Location: Cytoplasm
  Evidence for the pathway: by sequence model
Member: UDP-N-acetylmuramate--L-alanine ligase, gene murC (Patl_3518), UniProt Q15Q18, EC 6.3.2.8
  UDP-N-acetyl-alpha-D-muramate + L-alanine + ATP = UDP-N-acetyl-alpha-D-muramoyl-L-alanine + ADP + phosphate + H(+) [RHEA:23372]
  Location: Cytoplasm
  Evidence for the pathway: by sequence model
Member: UDP-N-acetylglucosamine--N-acetylmuramyl-(pentapeptide) pyrophosphoryl-undecaprenol N-acetylglucosamine transferase, gene murG (Patl_3519), UniProt Q15Q17, EC 2.4.1.227
  di-trans,octa-cis-undecaprenyl diphospho-N-acetyl-alpha-D-muramoyl-L-alanyl-D-glutamyl-meso-2,6-diaminopimeloyl-D-alanyl-D-alanine + UDP-N-acetyl-alpha-D-glucosamine = di-trans,octa-cis-undecaprenyl diphospho-[N-acetyl-alpha-D-glucosaminyl-(1->4)]-N-acetyl-alpha-D-muramoyl-L-alanyl-D-glutamyl-meso-2,6-diaminopimeloyl-D-alanyl-D-alanine + UDP + H(+) [RHEA:31227]
  Location: Cell inner membrane; Peripheral membrane protein; Cytoplasmic side
  Evidence for the pathway: by sequence model
